SNAPc (SNAPc [nucleoplasm])
Signalling relations curated in SPIKE. Organism: Homo sapiens.
Generated from Reactome SNAPc__nucleoplasm_1

- Complex with members: SNAPC1, SNAPC3, SNAPC4, SNAPC2, SNAPC5